# 4-hydroxybenzoate octaprenyltransferase (ubiA, UniProt P0AGK1)

Organism: Escherichia coli K-12
Cofactors: Magnesium
EC: 2.5.1.-

## Reactions catalysed
4-Hydroxybenzoic acid + Octaprenyl diphosphate => Pyrophosphate + 3-Octaprenyl-4-hydroxybenzoate

## Function
Involved in prenyltransferase activity. Synthesis of 3-octaprenyl-4-hydroxybenzoate.